Organism: Escherichia coli K-12 MG1655
General function: transporter activity

## Gene Ontology
Function: integral component of membrane; plasma membrane; transporter activity

Protein: Inner membrane protein YfdC (yfdC, b2347, UniProt P37327)